MNXR100368: Glycine mitochondrial transport via proton symport

Reaction: PMF (MNXM01) [side 1] + glycine (MNXM29) [side 1] = PMF (MNXM01) [side 2] + glycine (MNXM29) [side 2]
Mass and charge balanced. Transport between compartments.
Compounds:
- PMF (MNXM01; mnx:PMF), H, charge 1, SMILES [H+]
- glycine (MNXM29; chebi:57305), C2H5NO2, charge 0, SMILES [NH3+]CC(=O)[O-]
EC numbers: 2.A.3.1.-

The same reaction in each source database:
- BiGG GLYt2m (Glycine mitochondrial transport via proton symport): Glycine [mitochondrion] + H+ [mitochondrion] = Glycine [cytosol] + H+ [cytosol]
- BiGG GLYt2pp (Glycine transport in via proton symport (periplasm)): Glycine [cytosol] + H+ [cytosol] = Glycine [periplasm] + H+ [periplasm]
- BiGG GLYt2r (Glycine reversible transport via proton symport): Glycine [cytosol] + H+ [cytosol] = Glycine [extracellular] + H+ [extracellular]
- BiGG GLYt2rL (Glycine reversible transport via proton symport (lysosome)): Glycine [cytosol] + H+ [cytosol] = Glycine [lysosome] + H+ [lysosome]
- BiGG GLYth (Amino acid transporter (gly), chloroplast): Glycine [chloroplast] + H+ [chloroplast] = Glycine [cytosol] + H+ [cytosol]
- BiGG GLYtx (Amino acid transporter (gly), glyoxysomal): H+ [peroxisome] + Glycine [peroxisome] = Glycine [cytosol] + H+ [cytosol]
- MetaCyc RXN-14651 (Cotransport of L-glycine and H+): 2 glycine [outside] + 2 H+ [outside] <=> 2 glycine [inside] + 2 H+ [inside]
- MetaCyc TRANS-RXN-62B (glycine:proton symport): H+ [outside] + glycine [outside] <=> H+ [inside] + glycine [inside]
- Rhea 28899: glycine(in) + H(+)(in) = glycine(out) + H(+)(out)
- ModelSEED rxn05582 (TRANS-RXNBWI-115637.ce.maizeexp.GLY_GLY; Amino acid transporter (gly); Dicarboxylic amino acid permease; TRANS-RXN-62B.cp; glycine reversible transport via proton symport; glycine transport in via proton symport; glycine transport in/out via proton symport; glycine transport via proton symport; glycine:proton symport; glycinetransportinviaprotonsymport): Glycine [outside] + H+ [outside] = Glycine [inside] + H+ [inside]
- ModelSEED rxn08660 (TRANS-RXN-62B.cp; Amino acid transporter (gly); Dicarboxylic amino acid permease; glycine reversible transport via proton symport; glycine transport in via proton symport; glycine transport in/out via proton symport; glycine transport via proton symport; glycine:proton symport; glycinetransportinviaprotonsymport): Glycine [outside] + H+ [outside] = Glycine [inside] + H+ [inside]
- ModelSEED rxn09748 (glycine mitochondrial transport via proton symport; Amino acid transporter (gly); Dicarboxylic amino acid permease; GLYt2m; TRANS-RXN-62B.cp; glycine reversible transport via proton symport; glycine transport in via proton symport; glycine transport in/out via proton symport; glycine transport via proton symport; glycine:proton symport; glycinetransportinviaprotonsymport): Glycine [inside] + H+ [inside] = Glycine [outside] + H+ [outside]
- ModelSEED rxn34382 (Amino acid transporter (gly), chloroplast; Amino acid transporter (gly); Dicarboxylic amino acid permease; R_GLYth; TRANS-RXN-62B.cp; glycine reversible transport via proton symport; glycine transport in via proton symport; glycine transport in/out via proton symport; glycine transport via proton symport; glycine:proton symport; glycinetransportinviaprotonsymport): Glycine [inside] + H+ [inside] = Glycine [outside] + H+ [outside]
- ModelSEED rxn34466 (Amino acid transporter (gly), glyoxysomal; Amino acid transporter (gly); Dicarboxylic amino acid permease; R_GLYtx; TRANS-RXN-62B.cp; glycine reversible transport via proton symport; glycine transport in via proton symport; glycine transport in/out via proton symport; glycine transport via proton symport; glycine:proton symport; glycinetransportinviaprotonsymport): Glycine [inside] + H+ [inside] = Glycine [outside] + H+ [outside]
- ModelSEED rxn42058 (Cotransport of L-glycine and H+): 2 Glycine [outside] + 2 H+ [outside] = 2 Glycine [inside] + 2 H+ [inside]
- VMH GLYt2: h [extracellular] + Glycine [extracellular] => h [cytosol] + Glycine [cytosol]
- VMH GLYt2pp: h [periplasm] + Glycine [periplasm] => h [cytosol] + Glycine [cytosol]
- VMH GLYt2r: h [extracellular] + Glycine [extracellular] => h [cytosol] + Glycine [cytosol]
- VMH GLYt2rL: h [lysosome] + Glycine [lysosome] => h [cytosol] + Glycine [cytosol]
- VMH GLYt2rpp: h [periplasm] + Glycine [periplasm] => h [cytosol] + Glycine [cytosol]
